NtrC regulon
Cupriavidus taiwanensis, RegPrecise 3

Biological process: Nitrogen assimilation
Effector: Phosphorylated NtrB, signal histidine kinase
Regulator family: Fis
Regulator locus tag: RALTA_A1877
Regulog: NtrC - Ralstonia
Regulator type: Transcription factor
Regulation mode: activator (repressor)
Size: 10 genes in 4 operons
Method: comparative genomics reconstruction; positions are relative to the first gene's start codon

Regulated operons:
- ntrZ-ntrB-ntrC. Site: TGCACCACAAGGGGGCG at -190 (score 4.5). Genes: ntrZ (RALTA_A1879): Conserved hypothetical signal peptide protein; ntrB (RALTA_A1878): Nitrogen regulation protein NR(II) (EC 2.7.3.-); ntrC (RALTA_A1877): Nitrogen regulation protein NR(I), Fis family.
- glnA. Sites: CGCACTAATGCGGTGCG at -334 (score 4.8); TGCACCATGATGGTGTT at -304 (score 4.7). Genes: glnA (RALTA_A1880): Glutamine synthetase type I (EC 6.3.1.2).
- amtB. Site: CGCGCCATTTTGGCGCA at -187 (score 4.9). Genes: amtB (RALTA_B1139): Ammonium transporter.
- dppA-dppB-dppC-dppD-dppF. Site: CGCACCAAAAAGCAGCG at -93 (score 4.6). Genes: dppA (RALTA_A2753): Dipeptide ABC transporter, substrate-binding component; dppB (RALTA_A2752): Dipeptide ABC transporter, permease component 1; dppC (RALTA_A2751): Dipeptide ABC transporter, permease component 2; dppD (RALTA_A2750): Dipeptide ABC transporter, ATP-binding component 1; dppF (RALTA_A2749): Dipeptide ABC transporter, ATP-binding component 2.
